Reaction: phytyl phosphate (MNXM12689) + dGTP (MNXM344) = ADP (MNXM40333) + phytyl diphosphate (MNXM741281)
Mass and charge balanced.
Compounds:
- phytyl phosphate (MNXM12689; chebi:75483), C20H39O4P, charge -2, SMILES C/C(=C\COP(=O)([O-])[O-])CCC[C@H](C)CCC[C@H](C)CCCC(C)C
- dGTP (MNXM344; chebi:61429), C10H12N5O13P3, charge -4, SMILES NC1=NC2=C(N=CN2[C@H]2C[C@H](O)[C@@H](COP(=O)([O-])OP(=O)([O-])OP(=O)([O-])[O-])O2)C(=O)N1
- ADP (MNXM40333; chebi:456216), C10H12N5O10P2, charge -3, SMILES NC1=NC=NC2=C1N=CN2[C@@H]1O[C@H](COP(=O)([O-])OP(=O)([O-])[O-])[C@@H](O)[C@H]1O
- phytyl diphosphate (MNXM741281; chebi:75434), C20H39O7P2, charge -3, SMILES C/C(=C\COP(=O)([O-])OP(=O)([O-])[O-])CCC[C@H](C)CCC[C@H](C)CCCC(C)C

The same reaction in each source database:
- ModelSEED: H+ + dGTP + phytolmonophosphate = ADP + Phytyl diphosphate

Names: RXN-7763.c.chlamyexp.ADP_DGTP
EC numbers: 2.7.4.-
Source identifiers: ModelSEED rxn38973
MetaNetX MNXR182659
